RHEA:46460: (22R)-hydroxycholesterol + reduced [NADPH--hemoprotein reductase] + O2 = (22R,7alpha)-dihydroxycholesterol + oxidized [NADPH--hemoprotein reductase] + H2O + H(+)

Left side:
- (22R)-hydroxycholesterol [(22R)-22-hydroxycholesterol]: CHEBI:67237; formula C27H46O2, charge 0; SMILES CC(C)CC[C@@H](O)[C@@H](C)[C@H]1CC[C@H]2[C@@H]3CC=C4C[C@@H](O)CC[C@]4(C)[C@H]3CC[C@]12C
- reduced [NADPH--hemoprotein reductase]: GENERIC:11964; reactive part FMNH2 (CHEBI:57618)
- O2 [dioxygen]: CHEBI:15379; formula O2, charge 0; SMILES O=O
Right side:
- (22R,7alpha)-dihydroxycholesterol [(7α,22R)-dihydroxycholesterol]: CHEBI:86145; formula C27H46O3, charge 0; SMILES CC(C)CC[C@@H](O)[C@@H](C)[C@H]1CC[C@H]2[C@@H]3[C@H](O)C=C4C[C@@H](O)CC[C@]4(C)[C@H]3CC[C@]12C
- oxidized [NADPH--hemoprotein reductase]: GENERIC:11965; reactive part FMN (CHEBI:58210)
- H2O [water]: CHEBI:15377; formula H2O, charge 0; SMILES O
- H(+) [hydron]: CHEBI:15378; formula H, charge 1; SMILES [H+]
Reaction SMILES (left to right): [H][C@@]12C/C=C3/C[C@@H](O)CC[C@]3(C)[C@@]1([H])CC[C@@]1(C)[C@@]2([H])CC[C@]1([H])[C@H](C)[C@H](O)CCC(C)C.CC1=C(C)C=C2C(=C1)NC1=C(NC(=O)NC1=O)N2C[C@H](O)[C@H](O)[C@H](O)COP(=O)([O-])[O-].O=O>>[H][C@]12CC[C@@]3(C)[C@@]([H])(CC[C@]3([H])[C@H](C)[C@H](O)CCC(C)C)[C@]1([H])[C@H](O)/C=C1/C[C@@H](O)CC[C@@]12C.CC1=C(C)C=C2C(=C1)/N=C1/C(=O)[N-]C(=O)N=C1N2C[C@H](O)[C@H](O)[C@H](O)COP(=O)([O-])[O-].[H]O[H].[H+]
Status: approved, chemically balanced.

Enzymes curated in Swiss-Prot (2 proteins, 2 organisms):
- Mus musculus (Mouse): Cyp7b1, Cytochrome P450 7B1 (Q60991; physiological direction left-to-right; experimental; PMID:10748047)
- Homo sapiens (Human): CYP7B1, Cytochrome P450 7B1 (O75881; physiological direction left-to-right; by similarity)

Literature: PMID:10748047
